L-tryptophan biosynthesis in Methanococcus maripaludis (strain C6 / ATCC BAA-1332)

Class: Amino-acid biosynthesis

Sub-pathway: L-tryptophan from chorismate
Step 2 of 5: Anthranilate phosphoribosyltransferase, gene trpD (MmarC6_1652), UniProt A9AAU1, EC 2.4.2.18
  N-(5-phospho-beta-D-ribosyl)anthranilate + diphosphate = 5-phospho-alpha-D-ribose 1-diphosphate + anthranilate [RHEA:11768]
  Cofactors: Mg(2+)
  Evidence for the pathway: by sequence model
Step 3 of 5: N-(5'-phosphoribosyl)anthranilate isomerase, gene trpF (MmarC6_1655), UniProt A9AAU4, EC 5.3.1.24
  N-(5-phospho-beta-D-ribosyl)anthranilate = 1-(2-carboxyphenylamino)-1-deoxy-D-ribulose 5-phosphate [RHEA:21540]
  Evidence for the pathway: by sequence model
Step 5 of 5: Tryptophan synthase alpha chain, gene trpA (MmarC6_1657), UniProt A9AAU6, EC 4.2.1.20
  (1S,2R)-1-C-(indol-3-yl)glycerol 3-phosphate + L-serine = D-glyceraldehyde 3-phosphate + L-tryptophan + H2O [RHEA:10532]
  Function: The alpha subunit is responsible for the aldol cleavage of indoleglycerol phosphate to indole and glyceraldehyde 3-phosphate.
  Evidence for the pathway: by sequence model
